MNXR195999: di-trans,poly-cis-decaprenyl-diphosphate:isopentenyl-diphosphate undecaprenylcistransferase

Reaction: diphosphate + di-trans,poly-cis-Undecaprenyl diphosphate = di-trans,poly-cis-Decaprenyl diphosphate + isopentenyl diphosphate
Mass and charge balanced.
Compounds:
- diphosphate (MNXM11; chebi:33019), HO7P2, charge -3, SMILES [H]OP(=O)([O-])OP(=O)([O-])[O-]
- di-trans,poly-cis-Undecaprenyl diphosphate (MNXM1364682; keggC:C04574), C55H92O7P2, charge 0, SMILES CC(C)=CCC/C(C)=C/CC/C(C)=C/CC/C(C)=C\CC/C(C)=C\CC/C(C)=C\CC/C(C)=C\CC/C(C)=C\CC/C(C)=C\CC/C(C)=C\CC/C(C)=C\COP(=O)(O)OP(=O)(O)O
- di-trans,poly-cis-Decaprenyl diphosphate (MNXM1371342; keggC:C04509), C50H84O7P2, charge 0, SMILES CC(C)=CCC/C(C)=C/CC/C(C)=C/CC/C(C)=C\CC/C(C)=C\CC/C(C)=C\CC/C(C)=C\CC/C(C)=C\CC/C(C)=C\CC/C(C)=C\COP(=O)(O)OP(=O)(O)O
- isopentenyl diphosphate (MNXM83; chebi:128769), C5H9O7P2, charge -3, SMILES C=C(C)CCOP(=O)([O-])OP(=O)([O-])[O-]
EC numbers: 2.5.1.-

The same reaction in each source database:
- KEGG R07269 (di-trans,poly-cis-decaprenyl-diphosphate:isopentenyl-diphosphate undecaprenylcistransferase): di-trans,poly-cis-Decaprenyl diphosphate + Isopentenyl diphosphate <=> Diphosphate + di-trans,poly-cis-Undecaprenyl diphosphate
